Calpain-2 catalytic subunit (gene CAPN2, UniProt Q27971, BMDBP01320)

Organism: Bos taurus
Type: enzyme
EC: 3.4.22.53
General function: Involved in calcium ion binding
Specific function: Calcium-regulated non-lysosomal thiol-protease which catalyzes limited proteolysis of substrates involved in cytoskeletal remodeling and signal transduction. Proteolytically cleaves MYOC at 'Arg-226'. Proteolytically cleaves CPEB3 following neuronal stimulation which abolishes CPEB3 translational repressor activity, leading to translation of CPEB3 target mRNAs.

Associated metabolites:
Calcium